Fungal Cell Wall Proteins and Signaling Pathways Form a Cytoprotective Network to Combat Stresses
Fungal Cell Wall Proteins and Signaling Pathways Form a Cytoprotective Network to Combat Stresses. Chibuike Ibe, et al. J Fungi (Basel). 2021 Sep;7(9):739. PMC8466366, F1

Signaling pathways that regulate cell wall remodeling of S. cerevisiae and C. albicans. The Hog1, Cek1, and Pkc MAP kinase cascades and the Ca2+/calcineurin signaling pathway control a number of cellular processes including cell wall synthesis and maintenance. Upstream membrane sensors of the MAP kinase cascades include Wsc family, Dfi1, Sho1, and Sln1, detect signals reporting weakened cell wall or alterations in the wall, and convey the signal to the downstream components of the pathway. The PKC pathway plays an important role in response to caspofungin and activates Rho1, a regulatory sub-unit of β-1,3-glucan synthase. Rhb1, an Rheb-related GTPase, activate the CWI MAP kinase Mkc1 in response to cell wall stress. An Rhb1 deletion mutant is hypersensitive to cell wall stress and to rapamycin []. Rho1 activates protein kinase C, which phosphorylates and activates Bck1 in the MAP kinase cascade. Bck1 in turn activates the MAP kinase kinases Mkk1/2, which then phosphorylate Mkc1, which may hypothetically target Rlm1 in C. albicans. Although the Mkc1–Rlm1 relationship has been shown in S. cerevisiae, there is no evidence in C. albicans that Rlm1 is downstream of the Pkc pathway. A number of transcription factors contribute to the echinocandin stress response including Cas5 and Bcr1 []. In C. albicans, Cas5 is activated through an unknown mechanism involving dephosphorylation by Glc7 phosphatase []. Cas5 interacts with Swi4 and Swi6 to activate Cas5-dependent gene transcription leading to the upregulation of genes involved in cell biogenesis/integrity and cellular metabolism []. Cas5 and Efg1 have been shown to interact in response to caspofungin stress. Efg1 regulates the transcriptional response to cell wall damage by caspofungin []. C. albicans efg1∆/∆ mutant is hypersensitive to caspofungin [,]. Cas5 and Efg1 coregulate the expression of caspofungin-inducible genes. Cek1 pathway impinges on cell wall regulation and has also been implicated in systemic candidiasis [,]. C. albicans Dfi1, a homologue of S. cerevisiae Mid2/Mtl1 is known to partly activate the MAP kinase Cek1 and confer tolerance to caspofungin, CR, and CFW []. A Dfi1 deletion mutant is severely affected in invasive filamentation and virulence in a murine infection model. Msb2 in cooperation with Sho1 is also thought to play a role in Cek1 activation []. It is predicted that the transcription factor, Cph1 a homologue of ScStel2, is downstream of the Cek1 mediated pathway [,,]. Cph1 is associated with regulation of filamentation []. The Rlm1 and Bcr1 transcription factors control the expression of a number of cell wall-related genes [,] with Bcr1 playing a dominant role in the regulation of biofilm formation by controlling expression of several important adhesins. In C. albicans, the Rlm1 activation mechanism is unknown, but once localized in the nucleus, activated Rlm1 leads to the upregulation of genes involves in cell wall biogenesis/integrity, macromolecular localization, and organelle localization []. Putative Rlm1 binding motifs in the promoters of CHS2 and CHS8 contribute to their cell wall stress-activated regulation [,,]. In S. cerevisiae, Pkc1 is involved in targeting Chs3 to the plasma membrane in response to heat shock [,]. Significant re-wiring of signaling pathways is evident in C. albicans, compared to the S. cerevisiae paradigm, for example, the role of the Sko1 transcription factor in response to caspofungin is independent of Hog1 MAP kinase, but involves the Psk1 PAK kinase [] and Rlm1. In C. albicans, Sko1 regulates the expression of some genes involved in cell wall biogenesis and remodeling, and osmoadaptation []. Sko1 binding motif has been identified for regulating Sko1-dependent genes. Sko1 also binds to its motif to promote self-activation. The calcineurin pathway is activated by calcium that may enter the cells through membrane-localized channels Cch1 and Mid1 or a third minor channel Fig1. Alternatively, the pathway may be activated by calcium released from intracellular stores. Ca2+ binds to and activates calmodulin (Cmd1) that in turn activates the phosphatase calcineurin. The calcineurin is made up of two sub-units, Cna1 and Cnb1. Calcineurin dephosphorylates the transcription factor Crz1, which moves into the nucleus and induces expression of genes through binding to CDREs (calcium dependent response elements) within their promoter sequences. Two Crz1 DNA binding motifs have been identified in some genes regulated by Crz1. Adapted from [,,]. CR = Congo red, CS = caspofungin, CFW calcofluor white, CWM = cell wall matrix, PM = plasma membrane.

Automatic matches of the figure's words to Homo sapiens gene names (unchecked): CS, ODF2, CDC42, MID1, CNA1
